Axon regeneration enabled by dusp2 Drer
GO-CAM causal activity model. Organism: Danio rerio.

Activities:
1. activity of dusp2 [mutant phenotype: PMID 36018180]
   is causally upstream of or within axon regeneration [mutant phenotype: PMID 36018180]
2. activity of dusp2 [mutant phenotype: PMID 36018180]
   is causally upstream of or within negative regulation of JNK cascade [mutant phenotype: PMID 36018180]

Gene products: dusp2